Organism: Homo sapiens

Receptors in cell-cell communication lists:
ADRA1A (Alpha-1A adrenergic receptor): listed by CellPhoneDB v5; Signaling by Epinephrine; ligand-receptor
ADRA1B (Alpha-1B adrenergic receptor): listed by CellPhoneDB v5; Signaling by Epinephrine; ligand-receptor
ADRA1D (Alpha-1D adrenergic receptor): listed by CellPhoneDB v5; Signaling by Epinephrine; ligand-receptor
ADRA2A (Alpha-2A adrenergic receptor): listed by CellPhoneDB v5; Signaling by Epinephrine; ligand-receptor
ADRA2B (Alpha-2B adrenergic receptor): listed by CellPhoneDB v5; Signaling by Epinephrine; ligand-receptor
ADRA2C (Alpha-2C adrenergic receptor): listed by CellPhoneDB v5; Signaling by Epinephrine; ligand-receptor
ADRB1 (Beta-1 adrenergic receptor): listed by CellPhoneDB v5; Signaling by Epinephrine; ligand-receptor
ADRB2 (Beta-2 adrenergic receptor): listed by CellPhoneDB v5; Signaling by Epinephrine; ligand-receptor
ADRB3 (Beta-3 adrenergic receptor): listed by CellPhoneDB v5; Signaling by Epinephrine; ligand-receptor

Ligand: Epinephrine (made or released through PNMT)